chlorophyll c2 (cpd22641) in ModelSEED biochemistry

formula C35H27MgN4O5, charge -1, mass 585.0; SMILES C=CC1=C(C)/C2=C/c3c(C=C)c(C)c4[n]3[Mg]35<-[N]2=C1/C=c1/c(=C)c2c([n]13)/C(=c1/c(/C=C/C(=O)[O-])c(C)/c([nH]->51)=C/4)C(C(=O)OC)C2=O

MetaCyc CPD-10337

Formed in:
- Divinylprotochlorophyllide + Acceptor <=> chlorophyll c2 + Donor-H2 (rxn41322)
- chlorophyll c1 + 2 Oxidized-ferredoxins <=> 2 H+ + chlorophyll c2 + 2 Reduced-ferredoxins (rxn42228)